ASF1B (Homo sapiens): relations recorded in Comparative Toxicogenomics Database
This database curates links between chemicals and genes. Its gene-to-gene pairs are inferred by rule, often only because both genes are linked to the same chemical, so the cited papers may not show a direct effect.

ASF1B has its state changed by AQP7 [PMID 11972053, 32406909]; AQP9 [PMID 11972053, 19341753, 32406909]; AS3MT [PMID 28537708, 32406909]; CTSL [PMID 23968587, 32406909]; GSTO1 [PMID 16930657, 32406909]; PNP [PMID 12928150, 19248796, 32406909]; SLCO1B1 [PMID 16479312, 32406909].
ASF1B is affected by 2,3,7,8-tetrachlorodibenzodioxine [PMID 21570461, 22574217]; Aflatoxin B2 alpha [PMID 30157460]; CGP 52608 [PMID 28238834]; Copper [PMID 20971185]; Dasatinib [PMID 20579391]; Enterolactone [PMID 19167446]; N(alpha)-methyl-L-tryptophan [PMID 31054353]; N-methyl-4-phenylpyridinium [PMID 24810058]; Resveratrol [PMID 19167446]; acrylamide [PMID 32763439]; aflatoxin B1 [PMID 20106945, 27153756, 30157460]; all-trans-retinoic acid [PMID 16249480, 33167477]; aristolochic acid A [PMID 33212167]; arsenite(3-) [PMID 32406909]; azoxystrobin [PMID 33512557]; benzo[a]pyrene [PMID 20504355, 30157460, 32234424]; benzo[a]pyrene diol epoxide I [PMID 20382639]; benzo[e]pyrene [PMID 30157460]; bisphenol A [PMID 25181051, 26063408, 29275510, 30903817, 32145629]; cadmium dichloride [PMID 26472689]; calcitriol [PMID 21592394]; carbamazepine [PMID 25979313]; cisplatin [PMID 27594783]; cobalt dichloride [PMID 19320972, 19376846]; coumestrol [PMID 19167446].
ASF1B is affected by cyclosporin A [PMID 19159671, 20106945, 21632981, 25562108]; deguelin [PMID 33512557]; dibutyl phthalate [PMID 36828243]; dioxygen [PMID 26516004]; doxorubicin [PMID 30031762]; folic acid [PMID 24657277]; ivermectin [PMID 32959892]; leflunomide [PMID 28988120]; methapyrilene [PMID 30157460]; methotrexate [PMID 24657277]; nickel atom [PMID 25583101]; niclosamide [PMID 28284560]; palbociclib [PMID 22869556]; paracetamol [PMID 22230336]; paraquat [PMID 35182771]; perfluorooctanoic acid [PMID 36326898]; potassium dichromate [PMID 23718831]; propanal [PMID 26079696]; quercetin [PMID 21632981]; rotenone [PMID 33512557]; sodium arsenite [PMID 28595984, 29301061, 33939924, 34032870]; sunitinib [PMID 31533062]; tert-butyl hydroperoxide [PMID 15336504]; testosterone [PMID 21592394]; thapsigargin [PMID 22378314].
ASF1B is affected by trichostatin A [PMID 28542535]; triclosan [PMID 30510588]; tunicamycin [PMID 22378314]; urethane [PMID 28818685].
ASF1B is in a complex with CAPRIN1; G3BP1; RORA.